Rgs2: innate immunity interactions
Curated in InnateDB. Organism: Mus musculus.

Irf8 interacts with Rgs2 (physical association; Rgs2 dna). chromatin immunoprecipitation array, macrophage, ascites, PMID 21731497
Rgs2 interacts with Stat3 (physical association). anti tag coimmunoprecipitation, macrophage, ascites, PMID 22120521
STAT3 interacts with Rgs2 (physical association). anti tag coimmunoprecipitation, epithelial cell, embryonic kidney cell line, PMID 22120521